Organism: Oryza sativa subsp. indica (Rice)

Member: Protein ABERRANT PANICLE ORGANIZATION 1, gene APO1, UniProt B8B183
  Location: Membrane; Multi-pass membrane protein
  Function: Component of SCF(ASK-cullin-F-box) E3 ubiquitin ligase complexes, which may mediate the ubiquitination and subsequent proteasomal degradation of target proteins (By similarity). Together with FL/APO2, involved in the temporal regulation of meristem identity during both vegetative and reproductive developments in an APO2-dependent manner (By similarity). Promotes spikelet formation by suppressing the precocious conversion of inflorescence meristems to spikelet meristems, probably via a positive regulation of class-C floral homeotic genes, but not of class-B genes, and through the control of cell proliferation in meristems (PubMed:21119645). Mediates culm development and strength/diameter enhancement at internodes (PubMed:21119645). Required for the regulation of the plastochron, floral organ identity, and floral determinacy (By similarity). Controls the number of primary rachis branches (PRBs) (PubMed:20151298). May trigger the formation of vascular bundle systems which, consequently, promote carbohydrate translocation to panicles (PubMed:20151298). Involved in ozone-induced grain yield regulation (PubMed:25923431).
  Evidence for the pathway: curator inference
Member: E3 ubiquitin-protein ligase BRE1-like 1, gene BRE1A, UniProt A2XW69, EC 2.3.2.27
  S-ubiquitinyl-[E2 ubiquitin-conjugating enzyme]-L-cysteine + [acceptor protein]-L-lysine = [E2 ubiquitin-conjugating enzyme]-L-cysteine + N(6)-ubiquitinyl-[acceptor protein]-L-lysine.
  Location: Nucleus
Member: E3 ubiquitin-protein ligase BRE1-like 2, gene BRE1B, UniProt A2ZAC2, EC 2.3.2.27
  S-ubiquitinyl-[E2 ubiquitin-conjugating enzyme]-L-cysteine + [acceptor protein]-L-lysine = [E2 ubiquitin-conjugating enzyme]-L-cysteine + N(6)-ubiquitinyl-[acceptor protein]-L-lysine.
  Location: Nucleus
  Function: E3 ubiquitin-protein ligase that monoubiquitinates H2B to form H2BK143ub1. H2BK143ub1 gives a specific tag for epigenetic transcriptional activation and is also prerequisite for H3K4me and maybe H3K79me. It thereby plays a central role in histone code and gene regulation. Forms a ubiquitin ligase complex in cooperation with the E2 enzyme UBC2/RAD6.
Member: E3 ubiquitin-protein ligase GW2, gene GW2, UniProt A4GWX9, EC 2.3.2.27
  S-ubiquitinyl-[E2 ubiquitin-conjugating enzyme]-L-cysteine + [acceptor protein]-L-lysine = [E2 ubiquitin-conjugating enzyme]-L-cysteine + N(6)-ubiquitinyl-[acceptor protein]-L-lysine. PMID:17417637
  Location: Cytoplasm
  Evidence for the pathway: curator inference
Member: BTB/POZ domain and ankyrin repeat-containing protein NPR1, gene NPR1, UniProt Q5D0W8
  Location: Cytoplasm. Nucleus. Nucleus, nuclear body
  Function: Salicylic acid (SA)-binding substrate-specific adapter of an E3 ubiquitin-protein ligase complex (CUL3-RBX1-BTB) which mediates the ubiquitination and subsequent proteasomal degradation of target proteins (By similarity). Transcription cofactor that represses gene expression in the absence of salicylic acid (SA), when attached to negative cis-elements (W-box) with WRKY transcription factors, but stimulates gene expression upon activation by SA, when sumoylated and attached to positive cis-elements (as-1) with TGA transcription factors, thus conferring immunity through a series of gene regulations ending in a significant increase in antimicrobial and defense genes expression (By similarity). Key positive factor of disease resistance (PubMed:15986920, Ref.2). Involved in defense response against the bacterial blight disease caused by Xanthomonas oryzae pv. oryzae (Xoo). Plants over-expressing NPR1/NH1 acquire high levels of resistance to Xoo, express constitutively defense genes and develop lesion-mimic spots on leaves at pre-flowering stage (PubMed:15986920). Involved in basal resistance to the blast pathogen Magnaporthe oryzae. Plants over-expressing NPR1/NH1 have increased resistance to M.oryzae infection (Ref.2). Plays an essential role in benzothiadiazole (BTH)-induced resistance to the blast fungus disease caused by Magnaporthe oryzae (By similarity). Functions as a transcriptional coactivator of TGA2.1 and LG2 in vitro (By similarity). Involved in defense response against herbivore. Plants silencing NPR1/NH1 have increased herbivore-induced trypsin proteinase inhibitors and volatiles, which reduces the performance of the striped stem borer (SSB) Chilo suppressalis (By similarity).
  Evidence for the pathway: by similarity
Member: Probable E3 ubiquitin-protein ligase BAH1-like 1, gene OsI_12825, UniProt A2XK56, EC 2.3.2.27
  S-ubiquitinyl-[E2 ubiquitin-conjugating enzyme]-L-cysteine + [acceptor protein]-L-lysine = [E2 ubiquitin-conjugating enzyme]-L-cysteine + N(6)-ubiquitinyl-[acceptor protein]-L-lysine.
Member: Probable E3 ubiquitin-protein ligase BAH1-like 1, gene OsI_27296, UniProt B8B5U8, EC 2.3.2.27
  S-ubiquitinyl-[E2 ubiquitin-conjugating enzyme]-L-cysteine + [acceptor protein]-L-lysine = [E2 ubiquitin-conjugating enzyme]-L-cysteine + N(6)-ubiquitinyl-[acceptor protein]-L-lysine.
Member: Ring-type E3 ubiquitin ligase 454, gene RING454, UniProt A2XJR0, EC 2.3.2.31
  [E2 ubiquitin-conjugating enzyme]-S-ubiquitinyl-L-cysteine + [acceptor protein]-L-lysine = [E2 ubiquitin-conjugating enzyme]-L-cysteine + [acceptor protein]-N(6)-ubiquitinyl-L-lysine.
  Cofactors: Zn(2+)
  Regulation: E3 ligase activity is enhanced by the rice stripe virus (RSV) coat protein CP.
  Location: Nucleus, nucleoplasm. Cytoplasm
  Evidence for the pathway: by similarity
Member: Protein spotted leaf 11, gene SPL11, UniProt A2ZLU6, EC 2.3.2.27
  S-ubiquitinyl-[E2 ubiquitin-conjugating enzyme]-L-cysteine + [acceptor protein]-L-lysine = [E2 ubiquitin-conjugating enzyme]-L-cysteine + N(6)-ubiquitinyl-[acceptor protein]-L-lysine.

Pathway: protein ubiquitination (protein modification) in Oryza sativa subsp. indica (Rice).
